EC 5.1.2.1: lactate racemase (BRENDA)
Reaction: (S)-lactate = (R)-lactate
Class: Isomerases > Racemases and epimerases > Acting on hydroxy acids and derivatives
Synonyms: Hydroxyacid racemase, lactate racemase, Lactic acid racemase, Lacticoracemase, LAR, LARa, nickel-dependent lactate racemase, Racemase, lactate
BRENDA pathways: lactate fermentation
KEGG pathways: Pyruvate metabolism

Melville, S.B.; Michel, T.A.; Macy, J.M. Involvement of D-lactate and lactic acid racemase in the metabolism of glucose by Selenomonas ruminantium (1987), FEMS Microbiol. Lett., 40, 289-293.
Organisms: Selenomonas ruminantium
Substrates and products: D-Lactate -> L-Lactate

Pepple, J.S.; Dennis, D. Lactate racemase. Hydroxylamine-dependent 18O exchange of the alpha-hydroxyl of lactic acid (1976), Biochim. Biophys. Acta, 429, 1036-1040.
Organisms: Clostridium butyricum
Reaction and mechanism: (S)-Lactate = (R)-lactate (transient carbonyl intermediate, carbonyl is in the alpha-position of the enzyme-bound lactic acid)
Substrates and products: D-Lactate -> L-Lactate

Cantwell, A.; Dennis, D. Lactate racemase. Direct evidence for an alpha-carbonyl intermediate (1974), Biochemistry, 13, 287-291.
Organisms: Clostridium butyricum
Reaction and mechanism: (S)-Lactate = (R)-lactate (direct internal hydride transfer mechanism, symmetrical alpha-carbon intermediate)
Substrates and products: D-Lactate -> L-Lactate
Specific activity: 4.16 µmol/min/mg
Molecular weight: 82400 Da (gel filtration)
pH optimum: 5.5
pH range: 4.5-8.5 (active in the range)

Stetter, K.O.; Kandler, O. Untersuchungen zur Entstehung von DL-Milchsäure bei Lactobacillen und Charakterisierung einer Milchsäureracemase bei einigen Arten der Untergattung Streptobacterium (1973), Arch. Microbiol., 94, 221-247.
Organisms: Lacticaseibacillus casei, Latilactobacillus curvatus, Latilactobacillus sakei
Protein: ssp. pseudoplantarum [Lacticaseibacillus casei]
Natural substrates and products: enzyme is induced by L-lactate [Lacticaseibacillus casei, Latilactobacillus curvatus, Latilactobacillus sakei]
Substrates and products: D-Lactate -> L-Lactate [Lacticaseibacillus casei, Latilactobacillus curvatus, Latilactobacillus sakei]
KM: 50 mM for D-lactate [Latilactobacillus curvatus]; 70 mM for L-lactate [Latilactobacillus curvatus]; 80 mM for L-lactate [Latilactobacillus sakei]
Molecular weight: 52000-60000 Da (sucrose density gradient centrifugation) [Lacticaseibacillus casei, Latilactobacillus curvatus, Latilactobacillus sakei]
pH optimum: 6-6.5 [Latilactobacillus curvatus]
Temperature optimum: 35 °C [Latilactobacillus curvatus]
Temperature range: 15-50 °C (15°C: about 40% of maximal activity, 50°C: about 60% of maximal activity) [Latilactobacillus curvatus]
pH stability: 5-6 (highest stability) [Latilactobacillus curvatus]
Thermal stability: 60 °C (crude extract, 5 min, 96% loss of activity) [Latilactobacillus curvatus]
Stability: O2-sensitive [Latilactobacillus curvatus]

Hiyama, T.; Fukui, S.; Kitahara, K. Purification and properties of lactate racemase from Lactobacillus sake (1968), J. Biochem., 64, 99-107.
Organisms: Latilactobacillus sakei
Substrates and products: D-Lactate -> L-Lactate; no exchange reaction between lactate and water
Cofactors: no cofactor required
Metals and ions: Iron (one molecule of enzyme contains 2 atoms of iron)
Inhibitors (-): 8-hydroxyquinoline; AMP; Atebrin; KCN; Nitroso-R-salts; oxamate; Tiron
KM: 17 mM for D-lactate
kcat: 6.67 s-1 for L-lactate; 16.7 s-1 for D-lactate
Molecular weight: 25000 Da (gel filtration)
pH optimum: 5.8-6.2

Melville, S.B.; Michel, T.A.; Macy, J.M. Pathway and sites for energy conservation in the metabolism of glucose by Selenomonas ruminantium (1988), J. Bacteriol., 170, 5298-5304.
Organisms: Selenomonas ruminantium, Selenomonas ruminantium HD4
Substrates and products: D-Lactate -> L-Lactate [Selenomonas ruminantium, Selenomonas ruminantium HD4]

Hino, T.M.; Kuroda, S. Presence of lactate dehydrogenase and lactate racemase in Megasphaera elsdenii grown on glucose or lactate (1993), Appl. Environ. Microbiol., 59, 255-259.
Organisms: Megasphaera elsdenii
Natural substrates and products: induced by both D- and L-lactate
Substrates and products: D-Lactate -> L-Lactate
Inhibitors (-): CuSO4
Molecular weight: 50000 Da (cellulose chromatography)

Oren, A.; Gurevich, P. Diversity of lactate metabolism in halophilic archaea (1995), Can. J. Microbiol., 41, 302-307.
Organisms: Haloarcula marismortui, Haloarcula vallismortis, Haloferax volcanii, no activity in Halobacterium saccharovorum, no activity in Halobacterium salinarum, no activity in Haloferax mediterranei
Natural substrates and products: inducible enzyme [Haloferax volcanii]; constitutive enzyme [Haloarcula marismortui, Haloarcula vallismortis]
Substrates and products: D-Lactate -> L-Lactate [Haloarcula marismortui, Haloarcula vallismortis, Haloferax volcanii]
pH optimum: 9-10 [Haloferax volcanii]
pH range: 7-10 (7: hardly any activity below, 9-10: maximal activity) [Haloferax volcanii]

Goffin, P.; Deghorain, M.; Mainardi, J.L.; Tytgat, I.; Champomier-Verges, M.C.; Kleerebezem, M.; Hols, P. Lactate racemization as a rescue pathway for supplying D-lactate to the cell wall biosynthesis machinery in Lactobacillus plantarum (2005), J. Bacteriol., 187, 6750-6761.
Organisms: Lactiplantibacillus plantarum
Natural substrates and products: L-lactate <=> D-lactate
Activators (+): yeast extract (0.1% (w/v)), MgSO4 (2 mM), MnSO4 (2 mM) and ascorbic acid (2 mM) enhance lactate racemase activity in vitro
Cloning: expression in Escherichia coli strain TG1
Names used: lactate racemase; LAR

Desguin, B.; Goffin, P.; Viaene, E.; Kleerebezem, M.; Martin-Diaconescu, V.; Maroney, M.; Declercq, J.; Soumillion, P.; Hols, P. Lactate racemase is a nickel-dependent enzyme activated by a widespread maturation system (2014), Nat. Commun., 5, 3615 .
Organisms: Lactiplantibacillus plantarum, Lactiplantibacillus plantarum ATCC BAA-793 / NCIMB 8826 / WCFS1
Protein: larA (F9USS9) [Lactiplantibacillus plantarum, Lactiplantibacillus plantarum ATCC BAA-793 / NCIMB 8826 / WCFS1]
Natural substrates and products: (S)-lactate <=> (R)-lactate [Lactiplantibacillus plantarum, Lactiplantibacillus plantarum ATCC BAA-793 / NCIMB 8826 / WCFS1]
Metals and ions: model of the assembly of the lactate racemase metallocenter, overview. Enzyme LarA receives Ni2+ from the pyridinium-3,5-bisthiocarboxylic acid mononucleotide synthase, LarE (EC 4.4.1.37) [Lactiplantibacillus plantarum]; Ni2+ (dependent on, nickel is an essential cofactor, the enzyme contains 19-21% nickel, measured by PAR assays and ICP-AES. The LarA Ni center is coordinated by His residues, a four coordinate square planar nickel center or a five coordinate square pyramidal site) [Lactiplantibacillus plantarum]
Activators (+): lactate racemase is a nickel-dependent enzyme activated by a widespread maturation system. Effect of accessory Lar proteins and cofactors on the in vitro activation of LarANiDELTABCE (apo-LarA) by LarENiBC, overview. Necessity of the Lar accessory proteins (larBCE), for LarA activation. Ni-loaded LarE acts as a maturation protein responsible for the activation of apo-LarA, and indicate that LarB and LarC are involved in the activation of LarE prior to apo-LarA activation [Lactiplantibacillus plantarum]
KM: 11 mM for (R)-lactate (pH and temperature not specified in the publication) [Lactiplantibacillus plantarum]; 46 mM for (S)-lactate (pH and temperature not specified in the publication) [Lactiplantibacillus plantarum]
kcat: 1333 s-1 for (R)-lactate (pH and temperature not specified in the publication) [Lactiplantibacillus plantarum]; 4745 s-1 for (S)-lactate (pH and temperature not specified in the publication) [Lactiplantibacillus plantarum]
Function: evolution (analysis of the lar gene cluster and its encoded Lar proteins, phylogenetic tree. 92% of the genomes bearing a larA homologue (102 out of 111 genomes) also contain the genes for the Lar accessory proteins (larBCE), further reinforcing the necessity of these proteins for LarA activation) [Lactiplantibacillus plantarum]; LarA catalytic site structure analysis in subunits one and two, overview. Structure comparisons to LarA from Thermus thermophilus [Lactiplantibacillus plantarum]; physiological function (lactate racemase is a nickel-dependent enzyme activated by a widespread maturation system. Four proteins and Ni are required for in vivo Lar activity. Necessity of the Lar accessory proteins (larBCE), for LarA activation. Ni-loaded LarE acts as a maturation protein responsible for the activation of apo-LarA, and indicate that LarB and LarC are involved in the activation of LarE prior to apo-LarA activation) [Lactiplantibacillus plantarum]
Subunits: homodimer [Lactiplantibacillus plantarum]
Temperature optimum: 22 °C (assay at room temperature) [Lactiplantibacillus plantarum]
Crystal structure: purified enzyme, free or Hg-labeled, hanging drop vapour diffusion method, mixing of 0.002 ml of 16 mg/ml protein solution with 0.002 ml of reservoir solution containing 22% PEG monomethyl ether 5000, 0.2 M ammonium sulfate, 0.1 M MES pH 6.5, 0.2 M sodium malonate pH 7.0 and 0.02% w/v sodium azide, at 18°C, a few days, X-ray diffraction structure determination and analysis at 1.8-2.0 A resolution [Lactiplantibacillus plantarum]
Cloning: gene larA, encoded in the lar operon, clustering of lar genes and genotyping, overview. Recombinant expression of N- or C-terminally StrepII-tagged LarA in Lactobacillus lactis [Lactiplantibacillus plantarum]
Purification: recombinant StrepII-tagged LarA from Lactobacillus lactis by affinity chromatography, gel filtration, and ultrafiltration, to homogeneity. Purification of LarA and LarE can readily be achieved from the strain expressing the entire operon, whereas tagged LarB and LarC can only be purified when the corresponding genes are individually subcloned [Lactiplantibacillus plantarum]
Names used: LARa [Lactiplantibacillus plantarum]

Rankin, J.A.; Mauban, R.C.; Fellner, M.; Desguin, B.; McCracken, J.; Hu, J.; Varganov, S.A.; Hausinger, R.P. Lactate racemase nickel-pincer cofactor operates by a proton-coupled hydride transfer mechanism (2018), Biochemistry, 57, 3244-3251 .
Organisms: Lactiplantibacillus plantarum, Lactiplantibacillus plantarum ATCC BAA-793 / NCIMB 8826 / WCFS1
Protein: larA (F9USS9) [Lactiplantibacillus plantarum, Lactiplantibacillus plantarum ATCC BAA-793 / NCIMB 8826 / WCFS1]
Reaction and mechanism: (S)-Lactate = (R)-lactate (the enzyme does not follow a proton-coupled electron transfer mechanism, but a proton-coupled hydride transfer (PCHT) mechanism. The nickel-pincer cofactor facilitates a proton-coupled hydride transfer (PCHT) mechanism during LarA-catalyzed lactate racemization) [Lactiplantibacillus plantarum]
Substrates and products: (S)-lactate <=> (R)-lactate [Lactiplantibacillus plantarum, Lactiplantibacillus plantarum ATCC BAA-793 / NCIMB 8826 / WCFS1]
Cofactors: the enzyme contains an organometallic cofactor with nickel coordinated to a covalently tethered pincer ligand, pyridinium-3-thioamide-5-thiocarboxylic acid mononucleotide. The nickel-pincer cofactor facilitates a proton-coupled hydride transfer (PCHT) mechanism during LarA-catalyzed lactate racemization [Lactiplantibacillus plantarum]
Function: electron paramagnetic resonance spectroscopy of LarA in the absence or presence of substrate revealing a +2 metal oxidation state and inconsistent with a previously proposed proton-coupled electron transfer mechanism. Computational modeling supports hydride transfer to the cofactor at the C4 position or to the nickel atom, but with formation of a nickel-hydride species requiring dissociation of the His200 metal ligand [Lactiplantibacillus plantarum]
Names used: LARa [Lactiplantibacillus plantarum]

Okano, K.; Uematsu, G.; Hama, S.; Tanaka, T.; Noda, H.; Kondo, A.; Honda, K. Metabolic engineering of Lactobacillus plantarum for direct L-lactic acid production from raw corn starch (2018), Biotechnol. J., 13, e1700517 .
Organisms: Lactiplantibacillus plantarum, Lactiplantibacillus plantarum ATCC BAA-793 / NCIMB 8826 / WCFS1
Protein: larA (F9USS9) [Lactiplantibacillus plantarum, Lactiplantibacillus plantarum ATCC BAA-793 / NCIMB 8826 / WCFS1]
Natural substrates and products: (S)-lactate <=> (R)-lactate [Lactiplantibacillus plantarum, Lactiplantibacillus plantarum ATCC BAA-793 / NCIMB 8826 / WCFS1]
Function: malfunction (disruption of the operon encoding lactate racemase (larA-E), which catalyzes the interconversion between D- and L-latate, completely abolishes D-lactate production. An engineered Lactobacillus plantarum strain lacking the enzyme is useful in the production of L-lactate from starchy materials) [Lactiplantibacillus plantarum]
Variants: construction of an engineered Lactobacillus plantarum strain NCIMB 8826, which enables the production of optically pure L-lactate from raw starch for costeffective lactate production. Disruption of the operon encoding lactate racemase (larA-E), which catalyzes the interconversion between D- and L-lactate, completely abolishes D-lactate production. The DELTAldhD DELTAlarA-E mutant produces 87.0 g/l of L-lactate with an optical purity of 99.4%. A plasmid is introduced into the DELTAldhD DELTAlarA-E mutant for the secretion of alpha-amylase from Streptococcus bovis strain 148. The resulting strain produces 50.3 g/l of L-lactate from raw corn starch with a yield of 0.91 g per g of consumed sugar and an optical purity of 98.6% [Lactiplantibacillus plantarum]
Cloning: gene larA encoded in the larA-E operon [Lactiplantibacillus plantarum]
Names used: LARa [Lactiplantibacillus plantarum]

Zhang, X.; Chung, L.W. Alternative mechanistic strategy for enzyme catalysis in a Ni-dependent lactate racemase (LarA) intermediate destabilization by the cofactor (2017), Chemistry, 23, 3623-3630 .
Organisms: Lactiplantibacillus plantarum, Lactiplantibacillus plantarum ATCC BAA-793 / NCIMB 8826 / WCFS1
Protein: larA (F9USS9) [Lactiplantibacillus plantarum, Lactiplantibacillus plantarum ATCC BAA-793 / NCIMB 8826 / WCFS1]
Reaction and mechanism: (S)-Lactate = (R)-lactate (the Ni-tethered pincer cofactor in enzyme LarA increases reaction barriers and destabilizes NADH-like pyruvate intermediates, due to the less electrophilic Ni cofactor and to the ring strain in the pyruvate intermediates, reaction mechanism, active and transition state structure, modeling) [Lactiplantibacillus plantarum]
Natural substrates and products: (S)-lactate <=> (R)-lactate [Lactiplantibacillus plantarum, Lactiplantibacillus plantarum ATCC BAA-793 / NCIMB 8826 / WCFS1]
Metals and ions: Ni2+ (required, the Ni-tethered pincer cofactor in enzyme LarA increases reaction barriers and destabilizes NADH-like pyruvate intermediates, due to the less electrophilic Ni cofactor and to the ring strain in the pyruvate intermediates, the Ni ion decreases the electron affinity of cofactor) [Lactiplantibacillus plantarum]
Function: the active-site structure is constructed from chain B of the recent crystal structure of Lactobacillus plantarum LarA, PDB ID 5HUQ [Lactiplantibacillus plantarum]
Names used: LARa [Lactiplantibacillus plantarum]

Desguin, B.; Goffin, P.; Bakouche, N.; Diman, A.; Viaene, E.; Dandoy, D.; Fontaine, L.; Hallet, B.; Hols, P. Enantioselective regulation of lactate racemization by LarR in Lactobacillus plantarum (2015), J. Bacteriol., 197, 219-230 .
Organisms: Lactiplantibacillus plantarum, Lactiplantibacillus plantarum ATCC BAA-793 / NCIMB 8826 / WCFS1
Protein: larA (F9USS9) [Lactiplantibacillus plantarum, Lactiplantibacillus plantarum ATCC BAA-793 / NCIMB 8826 / WCFS1]
Natural substrates and products: (S)-lactate <=> (R)-lactate [Lactiplantibacillus plantarum, Lactiplantibacillus plantarum ATCC BAA-793 / NCIMB 8826 / WCFS1]
Metals and ions: Ni2+ (nickel-dependent lactate racemase) [Lactiplantibacillus plantarum]
Activators (+): LacR (hypothetical model of PlarA regulation by LarR: in the presence of L-lactate, activated LarR binds to the Lar box motif and multimerizes on the half-Lar boxes. This will promote direct interaction of one LarR dimer with the RNA polymerase, resulting in transcriptional activation of the PlarA (productive binding). In the presence of D-lactate, D-lactatet can block LarR activation, for instance, by impairing L-lactate recognition, which will result in limited LarR binding and multimerization and absence of transcriptional activation (unproductive binding)) [Lactiplantibacillus plantarum]; the lactate racemase is a nickel-dependent enzyme requiring activation by the accessory protein LarE, which itself requires activation by the accessory proteins LarB and LarC and nickel [Lactiplantibacillus plantarum]
Function: malfunction (mutations in the Lar box strongly affect LarR binding and completely abolish transcription from the larA promoter (PlarA)) [Lactiplantibacillus plantarum]; physiological function (the lactate racemase is a nickel-dependent enzyme requiring activation by the accessory protein LarE, which itself requires activation by the accessory proteins LarB and LarC and nickel. The interconversion of lactate isomers is performed by a lactate racemase (Lar) that is transcriptionally controlled by the L-/D-lactate ratio and maximally induced in the presence of L-lactate. The Lar activity depends on the expression of two divergently oriented operons: (i) the larABCDE operon encodes the nickel-dependent lactate racemase (LarA), its maturases (LarBCE), and a lactic acid channel (LarD), and (ii) the larR(MN)QO operon encodes a transcriptional regulator (LarR) and a four-component ABC-type nickel transporter [Lar(MN), in which the M and N components are fused, LarQ, and LarO]. LarR is a regulator of the Crp-Fnr family (PrfA group). L-Lactate has a positive effect on the binding and multimerization of LarR, while D-lactate antagonizes the positive effect of L-lactate. A possible mechanism of LarR regulation by lactate enantiomers is proposed. Hypothetical model of PlarA regulation by LarR: in the presence of L-lactate, activated LarR binds to the Lar box motif and multimerizes on the half-Lar boxes. This will promote direct interaction of one LarR dimer with the RNA polymerase, resulting in transcriptional activation of the PlarA (productive binding). In the presence of D-lactate, D-lactatet can block LarR activation, for instance, by impairing L-lactate recognition, which will result in limited LarR binding and multimerization and absence of transcriptional activation (unproductive binding). Role of LarR in vivo and in vitro) [Lactiplantibacillus plantarum]
Expression: up-regulated (lactate racemase (Lar) is transcriptionally controlled by the L-/D-lactate ratio and maximally induced in the presence of L-lactate. LarR is a positive regulator that is absolutely required for the expression of Lar activity. LarR binds to a 16-bp palindromic sequence (Lar box motif) that is present in the larRlarA intergenic region) [Lactiplantibacillus plantarum]
Cloning: gene larA, recombinant expression in Lactobacillus lactis strain NZ3900, subcloning in Escherichia coli strain TOP10 [Lactiplantibacillus plantarum]
Names used: LARa [Lactiplantibacillus plantarum]; nickel-dependent lactate racemase [Lactiplantibacillus plantarum]

Desguin, B.; Zhang, T.; Soumillion, P.; Hols, P.; Hu, J.; Hausinger, R. A tethered niacin-derived pincer complex with a nickel-carbon bond in lactate racemase (2015), Science, 349, 66-69 .
Organisms: Lactiplantibacillus plantarum, Lactiplantibacillus plantarum ATCC BAA-793 / NCIMB 8826 / WCFS1
Protein: larA (F9USS9) [Lactiplantibacillus plantarum, Lactiplantibacillus plantarum ATCC BAA-793 / NCIMB 8826 / WCFS1]
Natural substrates and products: (S)-lactate <=> (R)-lactate [Lactiplantibacillus plantarum, Lactiplantibacillus plantarum ATCC BAA-793 / NCIMB 8826 / WCFS1]
Metals and ions: Ni2+ (absolutely required. Lactobacillus plantarum possesses an organometallic nickel-containing prosthetic group. A nicotinic acid mononucleotide derivative is tethered to Lys184 and forms a tridentate pincer complex that coordinates nickel through one metal-carbon and two metal-sulfur bonds, with His200 as another ligand. Nickel-binding site structure and the role of three accessory proteins required for its activation, overview) [Lactiplantibacillus plantarum]
Activators (+): nickel-binding site structure and the role of three accessory proteins required for its activation, overview [Lactiplantibacillus plantarum]
Function: the wide distribution of the accessory proteins without Lar [Lactiplantibacillus plantarum]; physiological function (lactic acid racemization is involved in lactate metabolism and cell wall assembly of many microorganisms) [Lactiplantibacillus plantarum]
Names used: LARa [Lactiplantibacillus plantarum]